Tumor microenvironment (TME)
Hypoxia Pathway Proteins As Central Mediators of Metabolism in the Tumor Cells and Their Microenvironment. Sundary Sormendi, et al. Front Immunol. 2018;9:40. PMC5796897, F5

The tumor microenvironment (TME). This overview summarizes the intricate interactions of the different cells types that constitute the tumor mass. Some cancer cells (CC: orange) use glycolysis as main source for energy production (independently of oxygen availability—Warburg effect), excreting lactate and leading to acidification of the surrounding area, which finally promotes invasiveness of CC. Other CCs as well as M2 macrophages (blue) and endothelial cells (ECs: pink) with access to adequate levels of oxygen use this lactate for oxidative phosphorylation (OxPhos). Lactate in ECs leads to inhibition of PHD and subsequent activation of HIF, enhancing expression of VEGF-Rs (among others) and promoting angiogenesis. Uptake of fatty acids (FA) as well as de novo synthesis is used for new biomass required for fast CC proliferation. Next to amino acid depletion in the tumor mass by M2 cells, cancer-associated fibroblasts (CAF: brown) and myeloid-derived suppressor cells (MDSCs: purple) establish a metabolic competition between pro- and anti-tumor forces present in the TME. The absence of nutrients needed for T effector cell activation (Teff: light green) leads to their anergy, with a differentiation shift toward T regulatory cells (Treg: dark green). The lack of nutrients leads to activation of the mTOR pathway in CCs and production of VEGF (among others) via HIF regulation, promoting angiogenesis.

Candidate Mus musculus genes, from OCR of the figure and alias matching: Caf, Mtor, fa, Tg
